# Herpes simplex virus 1 infection
KEGG reference pathway map05168
Class: Human Diseases > Infectious disease: viral

Herpes simplex virus 1(HSV-1) is a common human pathogen, which initially infects orofacial mucosal surfaces. The virus replicates in epithelial cells at these sites, causing clinically overt disease characterized by vesicular lesions. HSV-1 then penetrates to the nervous system and establishes latency in sensory neurons. Throughout the lifetime of the host, HSV-1 may reactivate from its latent state and reinitiate a lytic infection cycle. HSV-1 has developed various mechanisms to escape its host innate immune responses and increased its capacity to replicate and to persist. ICP34.5, ICP0, ICP27, Us11 and Vhs (UL41) are the proteins involved in viral interference.

[Interactions and regulation]
- LTA activates TNFRSF14.
- TNFRSF14 activates TRAF2/TRAF5.
- TRAF2/TRAF5 acts indirectly on IKBKA/IKBKB/IKBKG (phosphorylation).
- IKBKA/IKBKB/IKBKG phosphorylates NFKBIA.
- TNFSF14 activates TNFRSF14.
- gH/gL activates the complex of ITGA5 + ITGB3 and TLR2.
- TLR2 activates MYD88.
- MYD88 activates the complex of IRAK4 + IRAK1 + TRAF6.
- The complex of IRAK4 + IRAK1 + TRAF6 activates IKBKA and the complex of MAP3K7IP1/MAP3K7IP2 + MAP3K7.
- The complex of MAP3K7IP1/MAP3K7IP2 + MAP3K7 activates IKBKA/IKBKB/IKBKG.
- IKBKA activates IRF7.
- IRF7 induces expression of IFNA and IFNB.
- The complex of ITGA5 + ITGB3 activates SRC.
- SRC activates SYK.
- SYK activates CARD9.
- CARD9 activates IRF3.
- IRF3 induces expression of IFNB.
- gD binds NECTIN1/NECTIN2.
- gD activates TNFRSF14.
- gB binds PILR.
- PILR binds PTPN11.
- gC inhibits C3.
- C3 binds C5 and CFP.
- ICP0 inhibits MYD88.
- NFKB1/RELA induces expression of BIRC2_3, NFKB1, RELA and CCL2.
- TLR9 activates MYD88.
- US3 inhibits TLR3.
- TLR3 activates TRIF.
- TRIF activates the complex of IRAK4 + IRAK1 + TRAF6.
- ICP0 inhibits TP53.
- IFIH1 activates MAVS.
- MAVS activates the complex of IRAK4 + IRAK1 + TRAF6 and TRAF3.
- TRAF3 activates the complex of IKBKE + TBK1.
- The complex of IKBKE + TBK1 activates IRF3/IRF7 by phosphorylation.
- IRF3/IRF7 induces expression of IFNA and IFNB.
- US11 inhibits RIGI.
- RIGI activates MAVS.
- UL41 inhibits CGAS.
- CGAS activates Cyclic GMP-AMP.
- Cyclic GMP-AMP activates STING1.
- STING1 binds TBK1.
- TBK1 activates IRF3/IRF7.
- UL36 inhibits TRAF3.
- US3 inhibits the complex of IRAK4 + IRAK1 + TRAF6.
- RL1 inhibits TBK1.
- ICP0 inhibits NFKB1/RELA.
- NFKB1/RELA induces expression of IL1B, CCL5, IL6, TNF and IL12A/IL12B.
- US3 inhibits IRF3/IRF7.
- US11 inhibits EIF2AK1 group (EIF2AK1, EIF2AK2, EIF2AK3, EIF2AK4) and OAS.
- EIF2AK1 group phosphorylates EIF2S1.
- OAS activates 2-5A.
- 2-5A activates RNASEL.
- RL1 binds PPP1C.
- PPP1C inhibits EIF2S1 by dephosphorylation.
- ICP0 inhibits STING1.
- The complex of UL48 + POU2F + HCFC1/HCFC2 induces expression of ICP0, ICP4, US1, UL54 and US12.
- IFNA/IFNB activates IFNAR1/IFNAR2.
- IFNAR1/IFNAR2 binds JAK1/TYK2.
- JAK1/TYK2 activates STAT1/STAT2 by phosphorylation.
- STAT1/STAT2 induces expression of ZC3HAV1, BST2, EIF2AK1 group and OAS.
- IFNG activates IFNGR1/IFNGR2.
- IFNGR1/IFNGR2 binds JAK1/JAK2.
- JAK1/JAK2 activates STAT1 by phosphorylation.
- STAT1 induces expression of ZC3HAV1, BST2, EIF2AK1 group and OAS.
- UL41 indirectly inhibits JAK1/TYK2 and STAT1/STAT2.
- UL41 indirectly activates SOCS3.
- SOCS3 inhibits JAK1/TYK2.
- UL13 indirectly activates SOCS3.
- UL54 indirectly inhibits STAT1/STAT2.
- US12 inhibits ABCB2/ABCB3.
- IRF9 binds STAT1/STAT2.
- ICP0 indirectly inhibits SP100 and PML.
- The complex of ABCB2/ABCB3 + TAPBP binds the complex of PDIA3 + CALR.
- The complex of PDIA3 + CALR binds MHC1.
- MHC1 binds B2M.
- UL54 inhibits SRPK1.
- SRPK1 activates SRSF1 group (SRSF1, SRSF2_8, SRSF3, SRSF4_5_6, SRSF7, SRSF9) by phosphorylation.
- SRSF1 group has lost its interaction with NXF.
- UL46 activates PIK3CA_B_D/PIK3R1_2_3.
- PIK3CA_B_D/PIK3R1_2_3 activates Phosphatidylinositol-3,4,5-trisphosphate.
- Phosphatidylinositol-3,4,5-trisphosphate activates AKT.
- AKT inhibits the complex of TSC1 + TSC2.
- The complex of TSC1 + TSC2 inhibits RHEB.
- RHEB activates MTOR.
- MTOR inhibits EIF4EBP1.
- gB inhibits CD74.
- CD74 binds MHC2.
- UL54 binds NXF and THOC4.
- TNFSF6 activates TNFRSF6.
- TNFRSF6 activates FADD.
- FADD activates CASP8.
- CASP8 activates CASP3 and BID.
- BID activates BAX and BAK.
- BAX activates CYC.
- CYC activates CASP9.
- CASP9 activates CASP3.
- BAK activates CYC.
- TNF activates TNFRSF1A.
- TNFRSF1A indirectly activates TRADD.
- TRADD activates FADD.
- UL39 inhibits CASP8.
- US3 inhibits TSC2.
- ICP0 indirectly activates CASP3.
- US3 inhibits BAD.
- BAD inhibits BCL2 and BCL2L1.
- BCL2 inhibits BAK.
- APAF1 activates CASP9.

[Orthologs on the map]
- phosphatidylinositol-4,5-bisphosphate 3-kinase catalytic subunit alpha/beta/delta (PIK3CA_B_D, K00922) [EC 2.7.1.153]: human PIK3CA, PIK3CB, PIK3CD, PIK3CG
- ribonuclease L (RNASEL, K01165): human RNASEL
- apoptotic protease-activating factor (APAF1, K02084): human APAF1
- Bcl-2-antagonist of cell death (BAD, K02158): human BAD
- apoptosis regulator BAX (BAX, K02159): human BAX
- apoptosis regulator Bcl-2 (BCL2, K02161): human BCL2
- caspase 3 (CASP3, K02187) [EC 3.4.22.56]: human CASP3
- death-associated protein 6 (DAXX, K02308): human DAXX
- FAS-associated death domain protein (FADD, K02373): human FADD
- nuclear factor NF-kappa-B p105 subunit (NFKB1, K02580): human NFKB1
- phosphoinositide-3-kinase regulatory subunit alpha/beta/delta (PIK3R1_2_3, K02649): human P3R3URF-PIK3R3, PIK3R5, PIK3R1, PIK3R2, PIK3R3
- tumor necrosis factor superfamily, member 2 (TNF, TNFA, K03156): human TNF
- tumor necrosis factor receptor superfamily member 1A (TNFRSF1A, TNFR1, K03158): human TNFRSF1A
- tumor necrosis factor receptor type 1-associated DEATH domain protein (TRADD, K03171): human TRADD
- TNF receptor-associated factor 2 (TRAF2, K03173) [EC 2.3.2.27]: human TRAF2
- TNF receptor-associated factor 3 (TRAF3, K03174): human TRAF3
- TNF receptor-associated factor 6 (TRAF6, K03175) [EC 2.3.2.27]: human TRAF6
- translation initiation factor 2 subunit 1 (EIF2S1, K03237): human EIF2S1; budding yeast SUI2
- translation initiation factor eIF-2B subunit alpha (EIF2B1, K03239): human EIF2B1; budding yeast GCN3
- translation initiation factor eIF-2B subunit epsilon (EIF2B5, K03240): human EIF2B5; budding yeast GCD6
- translation initiation factor eIF-2B subunit gamma (EIF2B3, K03241): human EIF2B3; budding yeast GCD1
- translation initiation factor eIF-2B subunit delta (EIF2B4, K03680): human EIF2B4; budding yeast GCD2
- translation initiation factor eIF-2B subunit beta (EIF2B2, K03754): human EIF2B2; budding yeast GCD7
- complement component 3 (C3, K03990): human C3
- complement component 5 (C5, K03994): human C5
- tumor necrosis factor ligand superfamily member 6 (TNFSF6, FASL, K04389): human FASLG
- tumor necrosis factor receptor superfamily member 6 (TNFRSF6, FAS, K04390): human FAS
- caspase 8 (CASP8, K04398) [EC 3.4.22.61]: human CASP8
- caspase 9 (CASP9, K04399) [EC 3.4.22.62]: human CASP9
- TAK1-binding protein 1 (MAP3K7IP1, TAB1, K04403): human TAB1
- TAK1-binding protein 2 (MAP3K7IP2, TAB2, K04404): human TAB2
- mitogen-activated protein kinase kinase kinase 7 (MAP3K7, TAK1, K04427) [EC 2.7.11.25]: human MAP3K7
- Janus kinase 2 (JAK2, K04447) [EC 2.7.10.2]: human JAK2
- tumor protein p53 (TP53, P53, K04451): human TP53
- RAC serine/threonine-protein kinase (AKT, K04456) [EC 2.7.11.1]: human AKT3, AKT1, AKT2
- inhibitor of nuclear factor kappa-B kinase subunit alpha (IKBKA, IKKA, K04467) [EC 2.7.11.10]: human CHUK
- interleukin 1 beta (IL1B, K04519): human IL1B
- Bcl-2-like 1 (apoptosis regulator Bcl-X) (BCL2L1, bcl-xL, K04570): human BCL2L1
- interferon gamma (IFNG, K04687): human IFNG
- interferon regulatory factor 9 (IRF9, ISGF3G, K04693): human IRF9
- suppressor of cytokine signaling 3 (SOCS3, CIS3, K04696): human SOCS3
- BH3 interacting domain death agonist (BID, K04726): human BID
- myeloid differentiation primary response protein MyD88 (MYD88, K04729): human MYD88
- interleukin-1 receptor-associated kinase 1 (IRAK1, K04730) [EC 2.7.11.1]: human IRAK1
- interleukin-1 receptor-associated kinase 4 (IRAK4, K04733) [EC 2.7.11.1]: human IRAK4
- NF-kappa-B inhibitor alpha (NFKBIA, K04734): human NFKBIA
- transcription factor p65 (RELA, K04735): human RELA
- interferon receptor 1 (IFNAR1, K05130): human IFNAR1
- interferon receptor 2 (IFNAR2, K05131): human IFNAR2
- interferon gamma receptor 1 (IFNGR1, CD119, K05132): human IFNGR1
- interferon gamma receptor 2 (IFNGR2, K05133): human IFNGR2
- tumor necrosis factor receptor superfamily member 14 (TNFRSF14, HVEM, K05152): human TNFRSF14
- toll-like receptor 3 (TLR3, CD283, K05401): human TLR3
- interleukin 6 (IL6, K05405): human IL6
- interleukin 12A (IL12A, K05406): human IL12A
- TANK-binding kinase 1 (TBK1, K05410) [EC 2.7.11.10]: human TBK1
- interferon regulatory factor 3 (IRF3, K05411): human IRF3
- interferon alpha (IFNA, K05414): human IFNA1, IFNA2, IFNA4, IFNA5, IFNA6, IFNA7, IFNA8, IFNA10, IFNA13, IFNA14, IFNA16, IFNA17, IFNA21
- interferon beta (IFNB, K05415): human IFNB1
- interleukin 12B (IL12B, K05425): human IL12B
- lymphotoxin alpha (TNF superfamily, member 1) (LTA, TNFB, K05468): human LTA
- tumor necrosis factor ligand superfamily member 14 (TNFSF14, LIGHT, K05477): human TNFSF14
- ATP-binding cassette, subfamily B (MDR/TAP), member 2 (ABCB2, TAP1, K05653) [EC 7.4.2.14]: human TAP1
- ATP-binding cassette, subfamily B (MDR/TAP), member 3 (ABCB3, TAP2, K05654) [EC 7.4.2.14]: human TAP2
- tyrosine-protein kinase Src (SRC, K05704) [EC 2.7.10.2]: human SRC
- toll-like receptor adapter molecule 1 (TRIF, K05842): human TICAM1
- spleen tyrosine kinase (SYK, K05855) [EC 2.7.10.2]: human SYK
- poliovirus receptor-related protein 1 (NECTIN1, PVRL1, K06081): human NECTIN1
- serine/threonine-protein phosphatase PP1 catalytic subunit (PPP1C, K06269) [EC 3.1.3.16]: human PPP1CA, PPP1CB, PPP1CC; budding yeast PPZ2, GLC7, PPZ1, PPQ1
- integrin alpha 5 (ITGA5, CD49e, K06484): human ITGA5
- integrin beta 3 (ITGB3, CD61, K06493): human ITGB3
- CD74 antigen (CD74, DHLAG, K06505): human CD74
- poliovirus receptor-related protein 2 (NECTIN2, PVRL2, K06531): human NECTIN2
- bone marrow stromal cell antigen 2 (BST2, CD317, K06731): human BST2
- MHC class I antigen (MHC1, K06751): human HLA-A, HLA-B, HLA-C, HLA-E, HLA-F, HLA-G
- MHC class II antigen (MHC2, K06752): human 100507709, 100507714, 100509457, 101060835, HLA-DMA, HLA-DMB, HLA-DOA, HLA-DOB, HLA-DPA1, HLA-DPB1, HLA-DQA1, HLA-DQA2, HLA-DQB1, HLA-DQB2, HLA-DRA, HLA-DRB1, HLA-DRB3, HLA-DRB4, HLA-DRB5
- serine/threonine-protein kinase mTOR (MTOR, FRAP, K07203) [EC 2.7.11.1]: human MTOR; budding yeast TOR1, TOR2
- eukaryotic translation initiation factor 4E binding protein 1 (EIF4EBP1, K07205): human EIF4EBP1
- tuberous sclerosis 1 (TSC1, K07206): human TSC1
- tuberous sclerosis 2 (TSC2, K07207): human TSC2
- Ras homolog enriched in brain (RHEB, K07208): human RHEB; budding yeast RHB1
- inhibitor of nuclear factor kappa-B kinase subunit beta (IKBKB, IKKB, K07209) [EC 2.7.11.10]: human IKBKB
- inhibitor of nuclear factor kappa-B kinase subunit gamma (IKBKG, IKKG, K07210): human IKBKG
- inhibitor of nuclear factor kappa-B kinase subunit epsilon (IKBKE, IKKE, K07211) [EC 2.7.11.10]: human IKBKE
- tyrosine-protein phosphatase non-receptor type 11 (PTPN11, SHP2, K07293) [EC 3.1.3.48]: human PTPN11
- beta-2-microglobulin (B2M, K08055): human B2M
- protein disulfide-isomerase A3 (PDIA3, GRP58, K08056) [EC 5.3.4.1]: human PDIA3
- calreticulin (CALR, K08057): human CALR
- TAP binding protein (tapasin) (TAPBP, K08058): human TAPBP
- cytochrome c (CYC, K08738): human CYCS; budding yeast CYC7, CYC1
- POU domain transcription factor, class 2 (POU2F, OTF, K09364): human POU2F3, POU2F1, POU2F2
- interferon regulatory factor 7 (IRF7, K09447): human IRF7
- TNF receptor-associated factor 5 (TRAF5, K09849): human TRAF5
- E3 SUMO-protein ligase PML (PML, TRIM19, K10054) [EC 2.3.2.-]: human PML
- toll-like receptor 2 (TLR2, CD282, K10159): human TLR2
- toll-like receptor 9 (TLR9, CD289, K10161): human TLR9
- Janus kinase 1 (JAK1, K11217) [EC 2.7.10.2]: human JAK1
- non-receptor tyrosine-protein kinase TYK2 (TYK2, K11219) [EC 2.7.10.2]: human TYK2
- signal transducer and activator of transcription 1 (STAT1, K11220): human STAT1
- signal transducer and activator of transcription 2 (STAT2, K11221): human STAT2
- C-C motif chemokine 5 (CCL5, K12499): human CCL5
- ATP-dependent RNA helicase DDX58 (RIGI, DDX58, K12646) [EC 5.6.2.6]: human RIGI
- interferon-induced helicase C domain-containing protein 1 (IFIH1, MDA5, K12647) [EC 5.6.2.6]: human IFIH1
- mitochondrial antiviral-signaling protein (MAVS, IPS1, K12648): human MAVS
- stimulator of interferon genes protein (STING1, TMEM173, K12654): human STING1
- caspase recruitment domain-containing protein 9 (CARD9, K12794): human CARD9
- THO complex subunit 4 (THOC4, ALYREF, K12881): human ALYREF; budding yeast YRA1
- serine/arginine-rich splicing factor 1 (SRSF1, SFRS1, K12890): human SRSF1, SRSF9
- serine/arginine-rich splicing factor 2/8 (SRSF2_8, SFRS2A_B, K12891): human SRSF8, SRSF2
- serine/arginine-rich splicing factor 3 (SRSF3, SFRS3, K12892): human SRSF3
- serine/arginine-rich splicing factor 4/5/6 (SRSF4_5_6, SFRS4_5_6, K12893): human SRSF4, SRSF5, SRSF6
- serine/arginine-rich splicing factor 7 (SRSF7, SFRS7, K12896): human SRSF7
- Bcl-2 homologous antagonist/killer (BAK, BAK1, K14021): human BAK1
- 2'-5'-oligoadenylate synthetase (OAS, K14216) [EC 2.7.7.84]: human OAS1, OAS2, OAS3
- nuclear RNA export factor (NXF, TAP, K14284): human NXF1, NXF5, NXF3, NXF2, NXF2B; budding yeast MEX67
- C-C motif chemokine 2 (CCL2, MCP1, K14624): human CCL2
- host cell factor 1 (HCFC1, K14966): human HCFC1
- serine/threonine-protein kinase SRPK1 (SRPK1, K15409) [EC 2.7.11.1]: human SRPK1
- paired immunoglobulin-like type 2 receptor (PILR, K15411): human PILRB, PILRA
- complement factor properdin (CFP, K15412): human CFP
- nuclear body protein Sp100 (SP100, K15413): human SP100
- baculoviral IAP repeat-containing protein 2/3 (BIRC2_3, K16060): human BIRC2, BIRC3
- eukaryotic translation initiation factor 2-alpha kinase 2 (EIF2AK2, K16195) [EC 2.7.11.1]: human EIF2AK2
- cyclic GMP-AMP synthase (CGAS, MB21D1, K17834) [EC 2.7.7.86]: human CGAS
- Herpesviridae envelope glycoprotein B (gB, K19255)
- Simplexvirus envelope glycoprotein C (gC, K19256)
- Simplexvirus envelope glycoprotein D (gD, K19264)
- Simplexvirus envelope glycoprotein H (gH, UL22, K19434)
- Simplexvirus envelope glycoprotein L (gL, UL1, K19435)
- Simplexvirus E3 ubiquitin-protein ligase ICP0 (ICP0, RL2, K19436)
- Simplexvirus neurovirulence factor ICP34.5 (RL1, K19437)
- Simplexvirus RNA-binding protein (US11, K19438)
- Simplexvirus serine/threonine-protein kinase US3 (US3, K19439) [EC 2.7.11.1]
- Simplexvirus serine/threonine-protein kinase UL13 (UL13, K19440) [EC 2.7.11.1]
- Simplexvirus transcriptional regulator ICP22 (US1, K19441)
- Simplexvirus mRNA export factor (UL54, K19443)
- Simplexvirus tegument protein VP16 (UL48, K19444)
- Simplexvirus major viral transcription factor ICP4 (ICP4, RS1, K19445)
- Simplexvirus ICP47 protein (US12, K19446)
- Simplexvirus virion host shutoff protein (UL41, K19447) [EC 3.1.27.-]
- Simplexvirus ribonucleoside-diphosphate reductase large subunit (UL39, K19448) [EC 1.17.4.1]
- Herpesviridae large tegument protein deneddylase (UL36, UL48, K21075) [EC 3.4.19.12, 3.4.22.-]
- serine/arginine-rich splicing factor 9 (SRSF9, SFRS9, K21123): human SRSF9
- Simplexvirus tegument protein VP11/12 (UL46, K23212)
- host cell factor 2 (HCFC2, K27390): human HCFC2
- zinc finger CCCH-type antiviral protein 1 (ZC3HAV1, K28004): human ZC3HAV1
- tapasin-related protein (TAPBPL, K28445): human TAPBPL

[Compounds]
- Phosphatidylinositol-3,4,5-trisphosphate (C05981)
- Cyclic GMP-AMP (C20640)
- 2-5A (C20935)

[Network elements (human)]
- HSV gD to HVEM-NFKB signaling pathway (N00560)
- HSV ICP0 to TLR2/4-NFKB signaling pathway (N00561)
- HSV US3 to TLR2/4-NFKB signaling pathway (N00562)
- HSV US3 to TLR3-NFKB signaling pathway (N00564)
- HSV US11 to RIG-I-like receptor signaling pathway (N00565)
- HSV UL36USP to RIG-I-like receptor signaling pathway (N00566)
- HSV ICP34.5 to TBK1 signaling pathway (N00567)
- HSV US3 to IRF3 signaling pathway (N00568)
- HSV UL41 to cGAS-STING signaling pathway (N00569)
- HSV ICP0 to cGAS-STING signaling pathway (N00570)
- HSV ICP34.5 to PKR-eIF2alpha signaling pathway (N00572)
- HSV US11 to PKR-eIF2alpha signaling pathway (N00573)
- HSV US11 to oligoadenylate synthetase (OAS)/RNase L pathway (N00574)
- HSV ICP27 to IFN signaling pathway (N00575)
- HSV UL41/UL13 to IFN signaling pathway (N00576)
- HSV UL41 to IFN signaling pathway (N00577)
- HSV UL41 to IFN signaling pathway (N00578)
- HSV ICP6 to extrinsic apoptotic pathway (N00579)
- HSV ICP0 to crosstalk between extrinsic and intrinsic apoptotic pathways (N00580)
- HSV ICP47 to antigen processing and presentation by MHC class I molecules (N00581)
- HSV VP11/12 to PI3K signaling pathway (N00583)
- HSV US3 to MTOR signaling pathway (N00584)
- HSV US3 to intrinsic apoptotic pathway (N00585)
- HSV ICP27 to Nuclear export of mRNA (N00587)
- HSV VP16 to Oct-1-mediated transcription (N00588)
- HSV gC to alternative pathway of complement cascade (N00589)
- HSV gB to antigen processing and presentation by MHC class II molecules (N00591)
- HSV ICP0 to p53-mediated transcription (N00592)

[Diseases]
- Herpes simplex virus infection (H00365)

[Related pathways]
- Spliceosome (map03040)
- Proteasome (map03050)
- p53 signaling pathway (map04115)
- PI3K-Akt signaling pathway (map04151)
- Apoptosis (map04210)
- Complement and coagulation cascades (map04610)
- Antigen processing and presentation (map04612)
- Toll-like receptor signaling pathway (map04620)
- RIG-I-like receptor signaling pathway (map04622)
- JAK-STAT signaling pathway (map04630)

[References]
- Granger SW and Rickert S. LIGHT-HVEM signaling and the regulation of T cell-mediated immunity. Cytokine Growth Factor Rev 14:289-96 (2003) doi:10.1016/S1359-6101(03)00031-5
- Steinberg MW et al. Regulating the mucosal immune system: the contrasting roles of LIGHT, HVEM, and their various partners. Semin Immunopathol 31:207-21 (2009) doi:10.1007/s00281-009-0157-4
- MacLeod IJ and Minson T. Binding of herpes simplex virus type-1 virions leads to the induction of intracellular signalling in the absence of virus entry. PLoS One 5:e9560 (2010) doi:10.1371/journal.pone.0009560
- Gianni T et al. alphavbeta3-integrin is a major sensor and activator of innate immunity to herpes simplex virus-1. Proc Natl Acad Sci U S A 109:19792-7 (2012) doi:10.1073/pnas.1212597109
- Gianni T and Campadelli-Fiume G. The epithelial alphavbeta3-integrin boosts the MYD88-dependent TLR2 signaling in response to viral and bacterial components. PLoS Pathog 10:e1004477 (2014) doi:10.1371/journal.ppat.1004477
- Spear PG. Herpes simplex virus: receptors and ligands for cell entry. Cell Microbiol 6:401-10 (2004) doi:10.1111/j.1462-5822.2004.00389.x
- Boutell C and Everett RD. The herpes simplex virus type 1 (HSV-1) regulatory protein ICP0 interacts with and Ubiquitinates p53. J Biol Chem 278:36596-602 (2003) doi:10.1074/jbc.M300776200
- Ma Y and He B. Recognition of herpes simplex viruses: toll-like receptors and beyond. J Mol Biol 426:1133-47 (2014) doi:10.1016/j.jmb.2013.11.012
- Su C et al. Evasion of host antiviral innate immunity by HSV-1, an update. Virol J 13:38 (2016) doi:10.1186/s12985-016-0495-5
- Melchjorsen J et al. Activation and evasion of innate antiviral immunity by herpes simplex virus. Viruses 1:737-59 (2009) doi:10.3390/v1030737
- Morrison LA. The Toll of herpes simplex virus infection. Trends Microbiol 12:353-6 (2004) doi:10.1016/j.tim.2004.06.001
- Zheng C. Evasion of Cytosolic DNA-Stimulated Innate Immune Responses by Herpes Simplex Virus 1. J Virol 92:e00099-17 (2018) doi:10.1128/JVI.00099-17
- Grandi P et al. Design and application of oncolytic HSV vectors for glioblastoma therapy. Expert Rev Neurother 9:505-17 (2009) doi:10.1586/ern.09.9
- Lussignol M et al. The herpes simplex virus 1 Us11 protein inhibits autophagy through its interaction with the protein kinase PKR. J Virol 87:859-71 (2013) doi:10.1128/JVI.01158-12
- Sanchez R and Mohr I. Inhibition of cellular 2'-5' oligoadenylate synthetase by the herpes simplex virus type 1 Us11 protein. J Virol 81:3455-64 (2007) doi:10.1128/JVI.02520-06
- Wysocka J and Herr W. The herpes simplex virus VP16-induced complex: the makings of a regulatory switch. Trends Biochem Sci 28:294-304 (2003) doi:10.1016/S0968-0004(03)00088-4
- Fleming SB. Viral Inhibition of the IFN-Induced JAK/STAT Signalling Pathway: Development of Live Attenuated Vaccines by Mutation of Viral-Encoded IFN-Antagonists. Vaccines (Basel) 4:23 (2016) doi:10.3390/vaccines4030023
- Yokota S et al. Induction of suppressor of cytokine signaling-3 by herpes simplex virus type 1 contributes to inhibition of the interferon signaling pathway. J Virol 78:6282-6 (2004) doi:10.1128/JVI.78.12.6282-6286.2004
- Gu H et al. Interaction of herpes simplex virus ICP0 with ND10 bodies: a sequential process of adhesion, fusion, and retention. J Virol 87:10244-54 (2013) doi:10.1128/JVI.01487-13
- Tavalai N and Stamminger T. Interplay between Herpesvirus Infection and Host Defense by PML Nuclear Bodies. Viruses 1:1240-64 (2009) doi:10.3390/v1031240
- Horst D et al. Viral evasion of T cell immunity: ancient mechanisms offering new applications. Curr Opin Immunol 23:96-103 (2011) doi:10.1016/j.coi.2010.11.005
- Neumann J et al. Herpes simplex virus type 1 targets the MHC class II processing pathway for immune evasion. J Immunol 171:3075-83 (2003) doi:10.4049/jimmunol.171.6.3075
- Liu X and Cohen JI. The role of PI3K/Akt in human herpesvirus infection: From the bench to the bedside. Virology 479-480:568-77 (2015) doi:10.1016/j.virol.2015.02.040
- Vink EI et al. Subversion of Host Responses to Energy Insufficiency by Us3 Supports Herpes Simplex Virus 1 Replication during Stress. J Virol 91:e00295-17 (2017) doi:10.1128/JVI.00295-17
- Sandri-Goldin RM. The many roles of the regulatory protein ICP27 during herpes simplex virus infection. Front Biosci 13:5241-56 (2008) doi:10.2741/3078
- Sandri-Goldin RM. Viral regulation of mRNA export. J Virol 78:4389-96 (2004) doi:10.1128/JVI.78.9.4389-4396.2004
- Yu X and He S. The interplay between human herpes simplex virus infection and the apoptosis and necroptosis cell death pathways. Virol J 13:77 (2016) doi:10.1186/s12985-016-0528-0
- PubMed ids linked to this entry: 12787566, 12826401, 12855695, 12960333, 15056211, 15078920, 15163721, 15276609, 17229694, 18508584, 19344302, 19495760, 20221426, 21146386, 21994567, 21994592, 23115300, 23150579, 23864622, 24262390, 25375272, 25798530, 26952111, 27154074, 27367734, 28468873, 29298887
